undecanal (cpd15644) in ModelSEED biochemistry

formula C11H22O, charge 0, mass 170.0; SMILES CCCCCCCCCCC=O; InChIKey KMPQYAYAQWNLME-UHFFFAOYSA-N

Synonyms: Undecanaldehyde; Undecylaldehyde; Undecylic aldehyde; n-Undecanal; undecyl aldehyde

ChEBI 46202

Formed in:
- NADP + 1-undecanol <=> NADPH + H+ + undecanal (rxn54461)
- H+ + (2R)-2-hydroperoxydodecanoate => H2O + CO2 + undecanal (rxn56536)
Consumed in:
- H2O + NAD + undecanal => NADH + 2 H+ + undecanoate (rxn09957)